Relations of Homo sapiens PSKH2 in HumanCyc, through Pathway Commons
The pairs below are inferred automatically from reactions and complexes. Any citations are for those, not for the pair itself.

PSKH2 catalyses a step that follows the step catalysed by OGA [PMID 11788610].